Organism: Thermobifida fusca (strain YX)

Sub-pathway: UDP from UMP (UMPK route)
Step 1 of 1: Uridylate kinase, gene pyrH (Tfu_0678), UniProt Q47S51, EC 2.7.4.22
  UMP + ATP = UDP + ADP [RHEA:24400]
  Regulation: Inhibited by UTP.
  Location: Cytoplasm
  Function: Catalyzes the reversible phosphorylation of UMP to UDP.
  Evidence for the pathway: by sequence model

Sub-pathway: CTP from UDP
Step 2 of 2: CTP synthase, gene pyrG (Tfu_1199), UniProt Q47QN2, EC 6.3.4.2
  UTP + L-glutamine + ATP + H2O = CTP + L-glutamate + ADP + phosphate + 2 H(+) [RHEA:26426]
  L-glutamine + H2O = L-glutamate + NH4(+) [RHEA:15889]
  UTP + NH4(+) + ATP = CTP + ADP + phosphate + 2 H(+) [RHEA:16597]
  Regulation: Allosterically activated by GTP, when glutamine is the substrate; GTP has no effect on the reaction when ammonia is the substrate. The allosteric effector GTP functions by stabilizing the protein conformation that binds the tetrahedral intermediate(s) formed during glutamine hydrolysis. Inhibited by the product CTP, via allosteric rather than competitive inhibition.
  Evidence for the pathway: by sequence model

Pathway: CTP biosynthesis via de novo pathway (pyrimidine metabolism) in Thermobifida fusca (strain YX).
